# Justicidin A
KEGG compound C10633

Properties:
* Formula: C22H18O7
* Exact mass: 394.1053
* Mol weight: 394.37

Classification:
* Phytochemical compounds > Phenylpropanoids > Lignans > Lignans

Cross-references:
* CAS: 25001-57-4
* PubChem: 12816
* ChEBI: 6093
* KNApSAcK: C00000700
* NIKKAJI: J20.353J
